lithocholate + FAD + H2O + H(+) = chenodeoxycholate + FADH2
Rhea reaction RHEA:11572

Participants:
- lithocholate: CHEBI:29744; formula C24H39O3, charge -1; SMILES C[C@H](CCC(=O)[O-])[C@H]1CC[C@H]2[C@@H]3CC[C@@H]4C[C@H](O)CC[C@]4(C)[C@H]3CC[C@]12C
- FAD [FAD(3−)]: CHEBI:57692; formula C27H30N9O15P2, charge -3; SMILES Cc1cc2nc3c(=O)[n-]c(=O)nc-3n(C[C@H](O)[C@H](O)[C@H](O)COP(=O)([O-])OP(=O)([O-])OC[C@H]3O[C@@H](n4cnc5c(N)ncnc54)[C@H](O)[C@@H]3O)c2cc1C
- H2O [water]: CHEBI:15377; formula H2O, charge 0; SMILES O
- H(+) [hydron]: CHEBI:15378; formula H, charge 1; SMILES [H+]
- chenodeoxycholate: CHEBI:36234; formula C24H39O4, charge -1; SMILES C[C@H](CCC(=O)[O-])[C@H]1CC[C@H]2[C@@H]3[C@H](O)C[C@@H]4C[C@H](O)CC[C@]4(C)[C@H]3CC[C@]12C
- FADH2 [FADH2(2−)]: CHEBI:58307; formula C27H33N9O15P2, charge -2; SMILES Cc1cc2c(cc1C)N(C[C@H](O)[C@H](O)[C@H](O)COP(=O)([O-])OP(=O)([O-])OC[C@H]1O[C@@H](n3cnc4c(N)ncnc43)[C@H](O)[C@@H]1O)c1[nH]c(=O)[nH]c(=O)c1N2
Reaction SMILES (left to right): [H][C@]12CC[C@]3([H])[C@]([H])(CC[C@@]4(C)[C@@]3([H])CC[C@]4([H])[C@H](C)CCC(=O)[O-])[C@@]1(C)CC[C@@H](O)C2.CC1=CC2=C(C=C1C)N(C[C@H](O)[C@H](O)[C@H](O)COP(=O)([O-])OP(=O)([O-])OC[C@H]1O[C@@H](N3C=NC4=C3N=CN=C4N)[C@H](O)[C@@H]1O)C1=NC(=O)[N-]C(=O)C1=N2.[H]O[H].[H+]>>[H][C@@]12C[C@H](O)CC[C@]1(C)[C@@]1([H])CC[C@@]3(C)[C@@]([H])(CC[C@]3([H])[C@H](C)CCC(=O)[O-])[C@]1([H])[C@H](O)C2.CC1=CC2=C(C=C1C)N(C[C@H](O)[C@H](O)[C@H](O)COP(=O)([O-])OP(=O)([O-])OC[C@H]1O[C@@H](N3C=NC4=C3N=CN=C4N)[C@H](O)[C@@H]1O)C1=C(N2)C(=O)NC(=O)N1
Status: approved, chemically balanced.
Cross-references: KEGG R03978

Literature: PMID:2010697
